Pathway figure: Immunogenetic effects of low dose (CEM43 30) magnetic nanoparticle hyperthermia and radiation in melanoma cells
Paper: Immunogenetic effects of low dose (CEM43 30) magnetic nanoparticle hyperthermia and radiation in melanoma cells. Kayla E. A. Duval, et al. Int J Hyperthermia. ;36(SUP1):37-46. PMC6943912, F1
Text mining of the figure suggests these Homo sapiens genes: CCL25, CCR9, CCL21, CCL19, CCR2, CCR7, CCL4, CCR4, CCL22, CXCR3, CCR3, CCL3, CXCR4, CCL23, CCL14, CCL16, CXCL16, CXCR6, CCL13, CXCL17, CCL7, XCL2, CCL2, CCL11, CCL24, CCR6

Caption: The pathways highlighted (red and green) in the Kegg diagrams demonstrate significant differential expression, compared to control, for a variety of relevant genes following mNPH, radiation or both. The red boxes highlight the genes discussed within the paper, while the green boxes highlight the positive (immune stimulatory, anti-tumor) outcomes of these genetic changes. The diagrams illustrate how mNPH and mNPH + 8 Gy affect each pathway and the possible outcomes or effects of these changes with respect to apoptosis and immune response. The pathways illustrated are (a) the cytokine–cytokine receptor pathway and (b) the toll-like receptor signaling pathway. The comparison also visually demonstrates how the addition of radiation enhances or alters gene expression, compared to low dose hyperthermia alone.
